4-(4-(4-chloro-phenyl)thiazol-2-ylamino)phenol
Homo sapiens, Comparative Toxicogenomics Database, MeSH C525025

4-(4-(4-chloro-phenyl)thiazol-2-ylamino)phenol results in decreased activity of protein:
- SPHK1 (PMID 17065523)

Interactions in context:
- 4-(4-(4-chloro-phenyl)thiazol-2-ylamino)phenol inhibits the reaction [TNF protein results in increased expression of SELE protein] (PMID 17065523)
- 4-(4-(4-chloro-phenyl)thiazol-2-ylamino)phenol inhibits the reaction [TNF protein results in increased expression of VCAM1 protein] (PMID 17065523)
